DYNLRB1 (dynein light chain roadblock-type 1)
Homo sapiens, PhosphoSitePlus regulatory sites

Protein type: Motility/polarity/chemotaxis
UniProt: Q9NP97

Modified sites with a known effect (1):
- S73 phosphorylation: LTFLRIRsKKNEIMV | domain Robl_LC7 | function: molecular association, regulation | process: transcription, induced | protein binding: DNCLI1 (induced) | PMID 23333499
